Category: MITOCHONDRIAL MYOPATHY AND SIDEROBLASTIC ANEMIA
Organism: Homo sapiens
Source: DisGeNet, disease

Members (2):
1. PUS1, YARS2